Pathway figure: Schematic diagram shows the mechanism underlying cTFRC as a ceRNA for miR-107
Paper: Circular RNA cTFRC acts as the sponge of MicroRNA-107 to promote bladder carcinoma progression. Hongwei Su, et al. Mol Cancer. 2019;18:27. PMC6379985, Fig. 9
Automatic matches of the figure's words to Homo sapiens gene names (unchecked): TFRC, CDH1, MTOR, CTNNB1

Caption: The schematic diagram shows the mechanism underlying cTFRC as a ceRNA for miR-107. Activation of the EMT signaling pathway in bladder cancer patients promotes transcriptional activation of TFRC, and expression of TFRC and cTFRC is increased in bladder cancer cells. On the one hand, TFRC can promote the degradation of E-cadherin, forming positive feedback to promote EMT, and ultimately promote cell invasion and migration. On the other hand, TFRC acts as a receptor to initiate multiple signaling pathways that promote downstream cell proliferation. In terms of mechanism, as shown by the dotted oval box, cTFRC upregulating the expression of TFRC by absorbs miRNA-107 targeting TFRC, thereby promoting epithellal-mesenchymal transition, cell proliferation and cell invasion in bladder carcinoma
